A KEGG ortholog group

[Pathways]
Photosynthesis (map00195)
Metabolic pathways (map01100)

[Modules]
Cytochrome b6f complex (M00162)

[Functional classification]
KEGG Orthology (KO) > Brite Hierarchies > Protein families: metabolism > Photosynthesis proteins
Photosynthesis proteins > Photosystem and electron transport system > Cytochrome b6/f complex [OT]

This ortholog is cytochrome b6-f complex subunit 7.
KEGG ortholog K02643
Symbol: petM

[Genes in model organisms]
Synechocystis sp. PCC 6803: petM
